Regulon: Crp regulon
Species: Bifidobacterium angulatum DSM 20098
Database: RegPrecise 3
Biological process: Tricarboxylic acid cycle; Energy metabolism
Regulator family: CRP
Regulator locus tag: BIFANG_00820
Regulog: Crp - Bifidobacteriaceae
Regulator type: Transcription factor
Size: 3 genes in 2 operons
Method: comparative genomics reconstruction; positions are relative to the first gene's start codon

Regulated operons:
- pflB-pflA. Site: AAATGTGAGATAGCTCACTTCG at -114 (score 5.9). Genes: pflB (BIFANG_01531): Pyruvate formate-lyase (EC 2.3.1.54); pflA (BIFANG_01530): Pyruvate formate-lyase activating enzyme (EC 1.97.1.4).
- adh. Site: TATTGTGGGGCAGGTCACAGGC at -129 (score 5.1). Genes: adh (BIFANG_00716): Alcohol dehydrogenase (EC 1.1.1.1); Acetaldehyde dehydrogenase (EC 1.2.1.10).
